FXYD2: pathway-derived functional interactions
Reactome functional interaction network. Organism: Homo sapiens.

FXYD2 is acted on by [expression control] CTCF.
FXYD2 is functionally linked, without direction, to [same complex, same reaction] ATP1A1, ATP1A2, ATP1A3, ATP1A4, ATP1B1, ATP1B2, ATP1B3.
FXYD2 is functionally linked, without direction, to [same reaction] FXYD1, FXYD3, FXYD4, FXYD6, FXYD7.